MNXR196891: reaction in the MetaNetX namespace

Reaction: Fumiquinazoline D = fumiquinazoline C
Mass and charge balanced.
Compounds:
- Fumiquinazoline D (MNXM1368282; chebi:181521), C24H21N5O4, charge 0, SMILES C[C@H]1C(=O)N2C3=C(C=CC=C3)[C@@]3(O)C[C@@H]4C(=O)N[C@](C)(C5=NC6=C(C=CC=C6)C(=O)N54)N1[C@@H]23
- fumiquinazoline C (MNXM53992; chebi:64551), C24H21N5O4, charge 0, SMILES C[C@@H]1N[C@H]2N(C1=O)C1=CC=CC=C1[C@@]21C[C@@H]2C(=O)N[C@@](C)(O1)C1=NC3=CC=CC=C3C(=O)N12

The same reaction in each source database:
- KEGG R12421: Fumiquinazoline C <=> Fumiquinazoline D
- MetaCyc RXN-15750: fumiquinazoline C => fumiquinazoline D
